GPR31
Organism: Homo sapiens
Protein name: 12-(S)-hydroxy-5,8,10,14-eicosatetraenoic acid receptor

Ligands in cell-cell communication lists:
1. 12-HETE: listed by MEBOCOST, MetaLinksDB; metabolite receptor; metabolite binding; score 907; PMID 32918516